MNXR202161: reaction in the MetaNetX namespace

Reaction: N-methyl-(R)-salsolinol (MNXM31664) [side 1] = N-methyl-(R)-salsolinol (MNXM31664) [side 2]
Mass and charge balanced. Transport between compartments.
Compounds:
- N-methyl-(R)-salsolinol (MNXM31664; chebi:194083), C11H16NO2, charge 1, SMILES C[C@@H]1C2=CC(O)=C(O)C=C2CC[NH+]1C

The same reaction in each source database:
- Rhea 74795: N-methyl-(R)-salsolinol(in) = N-methyl-(R)-salsolinol(out)
